CDP-D-xylulose (cpd24187) in ModelSEED biochemistry

formula C14H21N3O15P2, charge -2, mass 535.0; SMILES N=c1ccn([C@@H]2O[C@H](COP(=O)([O-])OP(=O)([O-])OC[C@@H](O)[C@H](O)C(=O)CO)[C@@H](O)[C@H]2O)c(=O)[nH]1; InChIKey CPZOFDVOYWJRNZ-IOJHDDLYSA-L

MetaCyc CPD-14116

Formed in:
- CTP + H+ + D-Xylulose5-phosphate <=> PPi + CDP-D-xylulose (rxn23390, EC 2.7.7.-)
Consumed in:
- H+ + CDP-D-xylulose + NADH-P-OR-NOP <=> CDP-D-arabinitol + NAD-P-OR-NOP (rxn23391)
- NADPH + H+ + CDP-D-xylulose <=> NADP + CDP-D-arabinitol (rxn37179)
- NADH + H+ + CDP-D-xylulose <=> NAD + CDP-D-arabinitol (rxn37180)